Candidate Homo sapiens genes, from OCR of the figure and alias matching: ITGB2, GOLPH3, CLDN10, CISH, B3GNT2

Caption: Visual representation of β2 integrin structure and conserved regulatory conformations. (A) Organization of the domains composing the CD11 and CD18 chains (, ). The ligand binding α-I domain is highlighted by a hatched pattern. The metal ion-dependant adhesion site (MIDAS) and the socket for isoleucine (SILEN) motifs are located within the α-I domain (, ). The SILEN motif interacts with an invariant isoleucine located in the α7 helix to maintain the inactive conformation (). (B) Representation of the β2 integrin regulatory conformations. The bent-closed inactive conformation predominates under basal conditions (). Stimulation can activate the integrin and induce the extended-closed conformation. Additional stimulation and the binding of a divalent metal ion to the MIDAS motif, can induce the extended-open conformation. The bent-open conformation is stabilized by binding a cis ligand and may provide an alternative activation pathway to the extended-open conformation (–). The extended-open conformation is characterized by the separation of the cytosolic tails in additional to local conformational changes within the α-I domain, including shifting of the α7 helix (–, , ).
Paper: β2 Integrin CD11d/CD18: From Expression to an Emerging Role in Staged Leukocyte Migration. Eoin N. Blythe, et al. Front Immunol. 2021;12:775447. PMC8630586, F1
Pathway figure: B2 Integrin CD11d/CD18: From Expression to an Emerging Role in Staged Leukocyte Migration
